EC 2.1.1.76: quercetin 3-O-methyltransferase

Reaction catalysed:
- quercetin + S-adenosyl-L-methionine = 3',4',5,7-tetrahydroxy-3-methoxyflavone + S-adenosyl-L-homocysteine + H(+)
Other names: flavonol 3-O-methyltransferase
Comments:
- Specific for quercetin.
- Related enzymes bring about the 3-O-methylation of other flavonols, such as galangin and kaempferol.
Class: Transferases (EC 2.-.-.-) > Transferring one-carbon groups (EC 2.1.-.-) > Methyltransferases (EC 2.1.1.-)
Rhea reactions: quercetin + S-adenosyl-L-methionine = 3',4',5,7-tetrahydroxy-3-methoxyflavone + S-adenosyl-L-homocysteine + H(+) (RHEA:17673)
Pathways recorded on its proteins:
- Flavonoid metabolism (2)

Swiss-Prot proteins (2 in 2 organisms):
- Solanum habrochaites (Wild tomato) (Lycopersicon hirsutum): MOMT3 (M9Z1G5)
- Solanum lycopersicum (Tomato) (Lycopersicon esculentum): MOMT3 (A0A3Q7HYF0)
